Regulator: ACTB
Type: protein
Organism: Homo sapiens
Identifier: P60709
Protein name: Actin, cytoplasmic 1

Targets:
1. ACTB up-regulates Early Endosome (complex) (indirect). PMID 19121306
2. ACTB up-regulates Endocytosis (phenotype) (indirect). PMID 19121306
3. ACTB up-regulates the quantity of F-actin_assembly (phenotype) by binding. PMID 28233384
4. ACTB is a component of Brain-specific SWI/SNF SMARCA2 variant (complex). PMID 11790558
5. ACTB is a component of Brain-specific SWI/SNF SMARCA4 variant (complex). PMID 11790558
6. ACTB is a component of Embryonic stem cell-specific SWI/SNF (complex). PMID 19279220
7. ACTB is a component of GBAF (complex). PMID 30397315
8. ACTB is a component of Muscle cell-specific SWI/SNF ARID1A variant (complex). PMID 11073988
9. ACTB is a component of Muscle cell-specific SWI/SNF ARID1B variant (complex). PMID 11073988
10. ACTB is a component of Muscle cell-specific SWI/SNF SMARCA4 variant (complex). PMID 11073988
11. ACTB is a component of Neural progenitor-specific SWI/SNF (complex). PMID 25195934
12. ACTB is a component of NuA4 complex (complex). PMID 14966270
13. ACTB is a component of SWI/SNF ACTL6A-ARID1A-SMARCA2 variant (complex). PMID 30397315
14. ACTB is a component of SWI/SNF ACTL6B varian (complex). PMID 30397315